taraxerone
Mus musculus, Comparative Toxicogenomics Database, MeSH C009379

Interactions in context:
- taraxerone promotes the reaction [Ethanol results in increased expression of ADH1 mRNA] (PMID 22554647)
- taraxerone promotes the reaction [Ethanol results in increased expression of ALDH2 mRNA] (PMID 22554647)
- taraxerone inhibits the reaction [Ethanol results in decreased expression of CAT protein] (PMID 22554647)
